BioModels MODEL1111240000: Huthmacher2010_MetabolicNetwork_P.falciparum (part 3 of 9)

Publication: PMID 20807400

This model is from the article:
Antimalarial drug targets in Plasmodium falciparum predicted by stage-specific metabolic network analysis.
Huthmacher C, Hoppe A, Bulik S, Holzhütter HG. BMC Syst Biol. 2010 Aug 31;4:120. 20807400 ,
Abstract:
BACKGROUND:
Despite enormous efforts to combat malaria the disease still afflicts up to half a billion people each year of which more than one million die. Currently no approved vaccine is available and resistances to antimalarials are widely spread. Hence, new antimalarial drugs are urgently needed. RESULTS:
Here, we present a computational analysis of the metabolism of Plasmodium falciparum, the deadliest malaria pathogen. We assembled a compartmentalized metabolic model and predicted life cycle stage specific metabolism with the help of a flux balance approach that integrates gene expression data. Predicted metabolite exchanges between parasite and host were found to be in good accordance with experimental findings when the parasite's metabolic network was embedded into that of its host (erythrocyte). Knock-out simulations identified 307 indispensable metabolic reactions within the parasite. 35 out of 57 experimentally demonstrated essential enzymes were recovered and another 16 enzymes, if additionally the assumption was made that nutrient uptake from the host cell is limited and all reactions catalyzed by the inhibited enzyme are blocked. This predicted set of putative drug targets, shown to be enriched with true targets by a factor of at least 2.75, was further analyzed with respect to homology to human enzymes, functional similarity to therapeutic targets in other organisms and their predicted potency for prophylaxis and disease treatment. CONCLUSIONS:
The results suggest that the set of essential enzymes predicted by our flux balance approach represents a promising starting point for further drug development.

- CMP-N-trimethyl-2-aminoethylphosphonate: symbol C05674_c; in cytosol
- Heme O: symbol C15672_m; in mitochondrion
- Spermine: symbol C00750_c; in cytosol
- Pantothenate [cytosol_host]: symbol C00864_out; fixed
- Pantothenate [cytosol]: symbol C00864_c
- 1-Phosphatidyl-1D-myo-inositol 3-phosphate: symbol C04549_c; in cytosol
- 6-(alpha-D-Glucosaminyl)-1-phosphatidyl-1D-myo-inositol [cytosol]: symbol C04248_c
- 6-(alpha-D-Glucosaminyl)-1-phosphatidyl-1D-myo-inositol [endoplasmic_reticulum]: symbol C04248_er
- trans-Hexadec-2-enoyl-[acp] [cytosol]: symbol C05763_c
- trans-Hexadec-2-enoyl-[acp] [apicoplast]: symbol C05763_a
- ribose-1-arsenate: symbol U00008_c; in cytosol
- (+)-7-Isojasmonic acid CoA: symbol C16339_c; in cytosol
- 1D-myo-Inositol 3-phosphate: symbol C04006_c; in cytosol
- 3-Hydroxy-N6,N6,N6-trimethyl-L-lysine: symbol C01259_c; in cytosol
- G00143_c: in cytosol
- Dihydroneopterin phosphate: symbol C05925_c; in cytosol
- (R)-3-Hydroxybutanoyl-CoA [cytosol]: symbol C03561_c
- (R)-3-Hydroxybutanoyl-CoA [mitochondrion]: symbol C03561_m
- 2-Propylmalate: symbol C05994_c; in cytosol
- L-Prolyl-tRNA(Pro) [cytosol]: symbol C02702_c
- L-Prolyl-tRNA(Pro) [mitochondrion]: symbol C02702_m
- L-Prolyl-tRNA(Pro) [apicoplast]: symbol C02702_a
- N6-(1,2-Dicarboxyethyl)-AMP: symbol C03794_c; in cytosol
- active-thioredoxin-reductase: symbol U00051_c; in cytosol
- Nitrate [cytosol]: symbol C00244_c
- Nitrate [cytosol_host]: symbol C00244_out; fixed
- Nitrate [mitochondrion]: symbol C00244_m
- Undecaprenyl-diphospho-N-acetylmuramoyl-(N-acetylglucosamine)-L-alanyl-D-isoglutaminyl-L-lysyl-D-alanyl-D-alanine: symbol C05894_c; in cytosol
- 3-Dehydroshikimate: symbol C02637_c; in cytosol
- Linoleoyl-[acyl-carrier protein]: symbol C16160_a
- Biliverdin: symbol C00500_c; in cytosol
- (S)-2-Methylbutanoyl-CoA [cytosol]: symbol C15980_c
- (S)-2-Methylbutanoyl-CoA [mitochondrion]: symbol C15980_m
- L-Serine [cytosol_host]: symbol C00065_out; fixed
- L-Serine [cytosol]: symbol C00065_c
- L-Serine [mitochondrion]: symbol C00065_m
- L-Serine [food_vacuole]: symbol C00065_v
- L-Serine [apicoplast]: symbol C00065_a
- (R)-4'-Phosphopantothenoyl-L-cysteine: symbol C04352_c; in cytosol
- D-Glucosamine: symbol C00329_c; in cytosol
- Hexanoyl-CoA: symbol C05270_c; in cytosol
- 3-Oxoadipyl-CoA: symbol C02232_c; in cytosol
- (S)-Lactate [cytosol_host]: symbol C00186_out; fixed
- (S)-Lactate [cytosol]: symbol C00186_c
- Lipid [mitochondrion]: symbol C01356_m
- Lipid [apicoplast]: symbol C01356_a
- 3-Oxodecanoyl-CoA: symbol C05265_c; in cytosol
- Undecaprenyl-diphospho-N-acetylmuramoyl-(N-acetylglucosamine)-L-alanyl-gamma-D-glutamyl-L-lysyl-D-alanyl-D-alanine: symbol C05893_c; in cytosol
- Glutathione disulfide [cytosol_host]: symbol C00127_out; fixed
- Glutathione disulfide [cytosol]: symbol C00127_c
- Glutathione disulfide [mitochondrion]: symbol C00127_m
- Glutathione disulfide [apicoplast]: symbol C00127_a
- L-Tryptophan [cytosol_host]: symbol C00078_out; fixed
- L-Tryptophan [cytosol]: symbol C00078_c
- L-Tryptophan [mitochondrion]: symbol C00078_m
- L-Tryptophan [food_vacuole]: symbol C00078_v
- L-Tryptophan [apicoplast]: symbol C00078_a
- tRNA(Pro) [cytosol]: symbol C01649_c
- tRNA(Pro) [mitochondrion]: symbol C01649_m
- tRNA(Pro) [nucleus]: symbol C01649_n
- tRNA(Pro) [apicoplast]: symbol C01649_a
- Cyclobutadipyrimidine: symbol C03103_c; in cytosol
- 3-Methylbutanoyl-CoA [cytosol]: symbol C02939_c
- 3-Methylbutanoyl-CoA [mitochondrion]: symbol C02939_m
- Guanosine 3',5'-bis(diphosphate): symbol C01228_c; in cytosol
- Ascorbate [cytosol]: symbol C00072_c
- Ascorbate [mitochondrion]: symbol C00072_m
- dTDP [cytosol]: symbol C00363_c
- dTDP [mitochondrion]: symbol C00363_m
- dTDP [apicoplast]: symbol C00363_a
- 1-Acyl-sn-glycero-3-phosphocholine [cytosol]: symbol C04230_c
- 1-Acyl-sn-glycero-3-phosphocholine [apicoplast]: symbol C04230_a
- 3-Oxo-OPC6-CoA: symbol C16334_c; in cytosol
- Thioredoxin [cytosol]: symbol C00342_c
- Thioredoxin [mitochondrion]: symbol C00342_m
- Thioredoxin [nucleus]: symbol C00342_n
- Thioredoxin [apicoplast]: symbol C00342_a
- Cl- [cytosol]: symbol C00698_c
- Cl- [cytosol_host]: symbol C00698_out; fixed
- Decanoyl-[acp]: symbol C05755_a
- Protein N6-methyl-L-lysine: symbol C05544_n; in nucleus
- 5'-Phosphoribosyl-N-formylglycinamide: symbol C04376_c; in cytosol
- Phosphatidylglycerophosphate: symbol C03892_c; in cytosol
- Ubiquinol [cytosol]: symbol C00390_c
- Ubiquinol [mitochondrion]: symbol C00390_m
- HCO3- [cytosol_host]: symbol C00288_out; fixed
- HCO3- [cytosol]: symbol C00288_c
- HCO3- [apicoplast]: symbol C00288_a
- 2-Octaprenylphenol: symbol C05810_m; in mitochondrion
- Nicotinate [cytosol_host]: symbol C00253_out; fixed
- Nicotinate [cytosol]: symbol C00253_c
- 1-(4'-Hydroxyphenyl)ethanol: symbol C13638_a; in apicoplast
- Cys-Gly [cytosol]: symbol C01419_c
- Cys-Gly [mitochondrion]: symbol C01419_m
- Cys-Gly [apicoplast]: symbol C01419_a
- D-Glucosamine 6-phosphate [cytosol]: symbol C00352_c
- D-Glucosamine 6-phosphate [apicoplast]: symbol C00352_a
- Protein asparagine [cytosol]: symbol C03021_c; fixed
- Protein asparagine [endoplasmic_reticulum]: symbol C03021_er; fixed
- Protein asparagine [apicoplast]: symbol C03021_a; fixed
- 3-Oxohexadecanoyl-[acp]: symbol C05762_a
- D-Ribose 5-phosphate [cytosol]: symbol C00117_c
- D-Ribose 5-phosphate [mitochondrion]: symbol C00117_m
- D-Ribose 5-phosphate [apicoplast]: symbol C00117_a
- Holo-[carboxylase] [cytosol]: symbol C06250_c
- Holo-[carboxylase] [apicoplast]: symbol C06250_a
- 5-(2-Hydroxyethyl)-4-methylthiazole [cytosol]: symbol C04294_c
- 5-(2-Hydroxyethyl)-4-methylthiazole [mitochondrion]: symbol C04294_m
- Iminoerythrose 4-phosphate: symbol C12215_c; in cytosol
- Biotin: symbol C00120_c; in cytosol
- 3-Demethylubiquinone-9: symbol C03226_m; in mitochondrion
- myo-Inositol: symbol C00137_c; in cytosol
- (9Z)-Octadecenoic acid [cytosol_host]: symbol C00712_out; fixed
- (9Z)-Octadecenoic acid [cytosol]: symbol C00712_c
- (9Z)-Octadecenoic acid [apicoplast]: symbol C00712_a
- L-Glutamate [cytosol_host]: symbol C00025_out; fixed
- L-Glutamate [cytosol]: symbol C00025_c
- L-Glutamate [mitochondrion]: symbol C00025_m
- L-Glutamate [food_vacuole]: symbol C00025_v
- L-Glutamate [apicoplast]: symbol C00025_a
- Chenodeoxyglycocholoyl-CoA: symbol C05461_c; in cytosol
- 2-(alpha-Hydroxyethyl)thiamine diphosphate: symbol C05125_a; in apicoplast
- H2O [cytosol]: symbol C00001_c; fixed
- H2O [mitochondrion]: symbol C00001_m; fixed
- H2O [nucleus]: symbol C00001_n; fixed
- H2O [endoplasmic_reticulum]: symbol C00001_er; fixed
- H2O [food_vacuole]: symbol C00001_v; fixed
- H2O [apicoplast]: symbol C00001_a; fixed
- (R)-Lactate [cytosol_host]: symbol C00256_out; fixed
- (R)-Lactate [cytosol]: symbol C00256_c
- (R)-Lactate [mitochondrion]: symbol C00256_m
- Undecaprenyl-diphospho-N-acetylmuramoyl-(N-acetylglucosamine)-L-alanyl-D-glutamyl-meso-2,6-diaminopimeloyl-D-alanyl-D-alanine: symbol C05898_c; in cytosol
- Phosphatidylcholine [cytosol_host]: symbol C00157_out; fixed
- Phosphatidylcholine [cytosol]: symbol C00157_c
- Phosphatidylcholine [apicoplast]: symbol C00157_a
- N-Tetradecanoylglycylpeptide: symbol C03881_c; in cytosol
- (15S)-15-Hydroxy-5,8,11-cis-13-trans-eicosatetraenoate [mitochondrion]: symbol C04742_m
- (15S)-15-Hydroxy-5,8,11-cis-13-trans-eicosatetraenoate [apicoplast]: symbol C04742_a
- D-Glucose [cytosol_host]: symbol C00031_out; fixed
- D-Glucose [cytosol]: symbol C00031_c
- 4-Coumaryl alcohol [mitochondrion]: symbol C02646_m
- 4-Coumaryl alcohol [apicoplast]: symbol C02646_a
- D-Mannose: symbol C00159_c; in cytosol
- 4-carboxy-1-hydroxybutylthiamine diphosphate [cytosol]: symbol U00040_c
- 4-carboxy-1-hydroxybutylthiamine diphosphate [mitochondrion]: symbol U00040_m
- Uracil [cytosol]: symbol C00106_c
- Uracil [mitochondrion]: symbol C00106_m
- Uracil [apicoplast]: symbol C00106_a
- trans-Dodec-2-enoyl-[acp] [cytosol]: symbol C05758_c
- trans-Dodec-2-enoyl-[acp] [apicoplast]: symbol C05758_a
- G00005_c: in cytosol
- 4-Amino-2-methyl-5-phosphomethylpyrimidine: symbol C04556_c; in cytosol
- 1-Hydroxy-2-methyl-2-butenyl 4-diphosphate: symbol C11811_a; in apicoplast
- Protein C-terminal S-farnesyl-L-cysteine methyl ester [cytosol]: symbol C04748_c
- Protein C-terminal S-farnesyl-L-cysteine methyl ester [apicoplast]: symbol C04748_a
- 2-Hexaprenyl-3-methyl-6-methoxy-1,4-benzoquinone: symbol C05804_m; in mitochondrion
- tRNA(Gly) [cytosol]: symbol C01642_c
- tRNA(Gly) [mitochondrion]: symbol C01642_m
- tRNA(Gly) [nucleus]: symbol C01642_n
- tRNA(Gly) [apicoplast]: symbol C01642_a
- 5,10-Methenyltetrahydrofolate [cytosol]: symbol C00445_c
- 5,10-Methenyltetrahydrofolate [mitochondrion]: symbol C00445_m
- Tripeptide [cytosol]: symbol C00316_c
- Tripeptide [endoplasmic_reticulum]: symbol C00316_er
- Tripeptide [golgi]: symbol C00316_g
- Tripeptide [apicoplast]: symbol C00316_a
- Phosphatidate [cytosol]: symbol C00416_c
- Phosphatidate [apicoplast]: symbol C00416_a
- L-Valyl-tRNA(Val) [cytosol]: symbol C02554_c
- L-Valyl-tRNA(Val) [mitochondrion]: symbol C02554_m
- L-Valyl-tRNA(Val) [apicoplast]: symbol C02554_a
- 4-Methyl-2-oxopentanoate [mitochondrion]: symbol C00233_m
- 4-Methyl-2-oxopentanoate [apicoplast]: symbol C00233_a
- tRNA(Ala) [cytosol]: symbol C01635_c
- tRNA(Ala) [mitochondrion]: symbol C01635_m
- tRNA(Ala) [nucleus]: symbol C01635_n
- tRNA(Ala) [apicoplast]: symbol C01635_a
- Mercaptopyruvate: symbol C00957_c; in cytosol
- HO- [cytosol]: symbol C01328_c
- HO- [mitochondrion]: symbol C01328_m
- D-Fructose 6-phosphate [cytosol]: symbol C00085_c
- D-Fructose 6-phosphate [apicoplast]: symbol C00085_a
- Phosphatidylserine [cytosol_host]: symbol C02737_out; fixed
- Phosphatidylserine [cytosol]: symbol C02737_c
- Phosphatidylserine [mitochondrion]: symbol C02737_m
- Phosphatidylserine [apicoplast]: symbol C02737_a
- 5,10-methenyl-H4PteGlu(n): symbol U00033_c; in cytosol
- CO2 [cytosol]: symbol C00011_c; fixed
- CO2 [mitochondrion]: symbol C00011_m; fixed
- CO2 [apicoplast]: symbol C00011_a; fixed
- tRNA(Tyr) [cytosol]: symbol C00787_c
- tRNA(Tyr) [mitochondrion]: symbol C00787_m
- tRNA(Tyr) [nucleus]: symbol C00787_n
- tRNA(Tyr) [apicoplast]: symbol C00787_a
- Propanoate: symbol C00163_c; in cytosol
- Protein N6,N6,N6-trimethyl-L-lysine: symbol C05546_n; in nucleus
- Choloyl-CoA: symbol C01794_c; in cytosol
- 5(S)-HPETE [mitochondrion]: symbol C05356_m
- 5(S)-HPETE [apicoplast]: symbol C05356_a
- Acetoacetyl-CoA [cytosol]: symbol C00332_c
- Acetoacetyl-CoA [mitochondrion]: symbol C00332_m
- Protein N(tau)-phospho-L-histidine: symbol C04262_c; in cytosol
- 2-Oxoadipate: symbol C00322_m; in mitochondrion
- 4-Hydroxybenzoate [cytosol]: symbol C00156_c
- 4-Hydroxybenzoate [mitochondrion]: symbol C00156_m
- Sodium [cytosol_host]: symbol C01330_out; fixed
- Sodium [cytosol]: symbol C01330_c
- Sodium [apicoplast]: symbol C01330_a
- CMP-2-aminoethylphosphonate [cytosol]: symbol C05673_c
- CMP-2-aminoethylphosphonate [mitochondrion]: symbol C05673_m
- CMP-2-aminoethylphosphonate [apicoplast]: symbol C05673_a
- dCTP [cytosol]: symbol C00458_c
- dCTP [mitochondrion]: symbol C00458_m
- dCTP [nucleus]: symbol C00458_n
- dCTP [apicoplast]: symbol C00458_a
- Hydroquinone: symbol C15603_c; in cytosol
- trans-Oct-2-enoyl-[acp] [cytosol]: symbol C05751_c
- trans-Oct-2-enoyl-[acp] [apicoplast]: symbol C05751_a
- Apo-[carboxylase]: symbol C06249_c
- Lipoate [cytosol_host]: symbol C00725_out; fixed
- Lipoate [cytosol]: symbol C00725_c
- Lipoate [mitochondrion]: symbol C00725_m
- Lipoate [apicoplast]: symbol C00725_a
- Glucosylceramide: symbol C01190_c; in cytosol
- Phosphoenolpyruvate [cytosol]: symbol C00074_c
- Phosphoenolpyruvate [apicoplast]: symbol C00074_a
- Adenosine 3',5'-bisphosphate: symbol C00054_a; in apicoplast
- Lauroyl-CoA: symbol C01832_c; in cytosol
- lupiwighteone [cytosol]: symbol U00048_c
- lupiwighteone [mitochondrion]: symbol U00048_m
- alpha-D-Mannosyl-beta-D-mannosyl-diacetylchitobiosyldiphosphodolichol: symbol C05861_c; in cytosol
- D-Fructose 1-phosphate: symbol C01094_c; in cytosol
- CTP [cytosol]: symbol C00063_c
- CTP [mitochondrion]: symbol C00063_m
- CTP [nucleus]: symbol C00063_n
- CTP [apicoplast]: symbol C00063_a
- 1-Deoxy-D-xylulose 5-phosphate [cytosol]: symbol C11437_c
- 1-Deoxy-D-xylulose 5-phosphate [apicoplast]: symbol C11437_a
- [Dihydrolipoyllysine-residue acetyltransferase]S-acetyldihydrolipoyllysine [mitochondrion]: symbol C16255_m
- [Dihydrolipoyllysine-residue acetyltransferase]S-acetyldihydrolipoyllysine [apicoplast]: symbol C16255_a
- L-Aspartyl-tRNA(Asp) [cytosol]: symbol C02984_c
- L-Aspartyl-tRNA(Asp) [mitochondrion]: symbol C02984_m
- L-Aspartyl-tRNA(Asp) [apicoplast]: symbol C02984_a
- (3R)-3-Hydroxypalmitoyl-[acyl-carrier protein] [cytosol]: symbol C04633_c
- (3R)-3-Hydroxypalmitoyl-[acyl-carrier protein] [apicoplast]: symbol C04633_a
- 2'-Hydroxygenistein [cytosol]: symbol C12134_c
- 2'-Hydroxygenistein [mitochondrion]: symbol C12134_m
- Ferricytochrome b5 [mitochondrion]: symbol C00996_m
- Ferricytochrome b5 [endoplasmic_reticulum]: symbol C00996_er
- Ferricytochrome b5 [apicoplast]: symbol C00996_a
- O2.- [cytosol]: symbol C00704_c
- O2.- [mitochondrion]: symbol C00704_m
- O2.- [food_vacuole]: symbol C00704_v
- O2.- [apicoplast]: symbol C00704_a
- Deamino-NAD+: symbol C00857_c; in cytosol
- 2-Methyl-1-hydroxypropyl-ThPP: symbol C15976_m; in mitochondrion
- Selenomethionyl-tRNA(Met) [cytosol]: symbol C05336_c
- Selenomethionyl-tRNA(Met) [apicoplast]: symbol C05336_a
- S-(2-Methylbutanoyl)-dihydrolipoamide: symbol C05118_c; in cytosol
- 2-Methyl-1-hydroxybutyl-ThPP: symbol C15978_m; in mitochondrion
- Glutaredoxin disulfide: symbol C07293_c; in cytosol
- Oxyhemoglobin [cytosol_host]: symbol C05781_out; fixed
- Oxyhemoglobin [food_vacuole]: symbol C05781_v
- 1,3-Diaminopropane: symbol C00986_c; in cytosol
- Cardiolipin [cytosol]: symbol C05980_c
- Cardiolipin [mitochondrion]: symbol C05980_m
- tRNA(Gln) [cytosol]: symbol C01640_c
- tRNA(Gln) [mitochondrion]: symbol C01640_m
- tRNA(Gln) [nucleus]: symbol C01640_n
- tRNA(Gln) [apicoplast]: symbol C01640_a
- Selenide: symbol C01528_c; in cytosol
- L-Asparagine [cytosol_host]: symbol C00152_out; fixed
- L-Asparagine [cytosol]: symbol C00152_c
- L-Asparagine [mitochondrion]: symbol C00152_m
- L-Asparagine [food_vacuole]: symbol C00152_v
- L-Asparagine [apicoplast]: symbol C00152_a
- D-Gluconic acid: symbol C00257_c; in cytosol
- 6-Pyruvoyltetrahydropterin: symbol C03684_c; in cytosol
- Thymidine [cytosol]: symbol C00214_c
- Thymidine [cytosol_host]: symbol C00214_out; fixed
- NADP+ [cytosol]: symbol C00006_c
- NADP+ [mitochondrion]: symbol C00006_m
- NADP+ [apicoplast]: symbol C00006_a
- C16466_c: in cytosol
- tRNA(Arg) [cytosol]: symbol C01636_c
- tRNA(Arg) [mitochondrion]: symbol C01636_m
- tRNA(Arg) [nucleus]: symbol C01636_n
- tRNA(Arg) [apicoplast]: symbol C01636_a
- N-Methylethanolamine phosphate: symbol C01210_c; in cytosol
- 3-Oxostearoyl-[acp]: symbol C16219_a
- Cholesterol [cytosol]: symbol C00187_c
- Cholesterol [cytosol_host]: symbol C00187_out; fixed
- Cholesterol [apicoplast]: symbol C00187_a
- L-Tryptophanyl-tRNA(Trp) [cytosol]: symbol C03512_c
- L-Tryptophanyl-tRNA(Trp) [mitochondrion]: symbol C03512_m
- L-Tryptophanyl-tRNA(Trp) [apicoplast]: symbol C03512_a
- active-glutathione-reductase [cytosol]: symbol U00050_c
- active-glutathione-reductase [mitochondrion]: symbol U00050_m
- Dolichyl diphosphooligosaccharide [cytosol]: symbol C04213_c
- Dolichyl diphosphooligosaccharide [endoplasmic_reticulum]: symbol C04213_er
- Dolichyl diphosphooligosaccharide [apicoplast]: symbol C04213_a
- 3-Dehydroquinate: symbol C00944_c; in cytosol
- L-Isoleucyl-tRNA(Ile) [cytosol]: symbol C03127_c
- L-Isoleucyl-tRNA(Ile) [mitochondrion]: symbol C03127_m
- L-Isoleucyl-tRNA(Ile) [apicoplast]: symbol C03127_a
- N,N-Dimethylglycine [cytosol]: symbol C01026_c
- N,N-Dimethylglycine [mitochondrion]: symbol C01026_m
- dIDP [cytosol]: symbol C01344_c
- dIDP [mitochondrion]: symbol C01344_m
- beta-D-Mannosyldiacetylchitobiosyldiphosphodolichol: symbol C05860_c; in cytosol
- Fatty acid [cytosol]: symbol C00162_c
- Fatty acid [mitochondrion]: symbol C00162_m
- Fatty acid [apicoplast]: symbol C00162_a
- Nicotinamide D-ribonucleotide: symbol C00455_c; in cytosol
- tRNA(His) [cytosol]: symbol C01643_c
- tRNA(His) [mitochondrion]: symbol C01643_m
- tRNA(His) [nucleus]: symbol C01643_n
- tRNA(His) [apicoplast]: symbol C01643_a
- 3alpha,7alpha-Dihydroxy-5beta-24-oxocholestanoyl-CoA [cytosol]: symbol C05449_c
- 3alpha,7alpha-Dihydroxy-5beta-24-oxocholestanoyl-CoA [apicoplast]: symbol C05449_a
- 5,10-Methylenetetrahydrofolate [cytosol]: symbol C00143_c
- 5,10-Methylenetetrahydrofolate [mitochondrion]: symbol C00143_m
- 5-Aminolevulinate [cytosol]: symbol C00430_c
- 5-Aminolevulinate [mitochondrion]: symbol C00430_m
- 5-Aminolevulinate [apicoplast]: symbol C00430_a
- trans,trans,cis-Geranylgeranyl diphosphate [cytosol]: symbol C11356_c
- trans,trans,cis-Geranylgeranyl diphosphate [mitochondrion]: symbol C11356_m
- Cysteamine: symbol C01678_c; in cytosol
- Polypeptide [cytosol]: symbol C00403_c
- Polypeptide [apicoplast]: symbol C00403_a
- D-myo-Inositol 1,4,5-trisphosphate: symbol C01245_c; in cytosol
- UDP-N-acetyl-D-galactosamine: symbol C00203_c; in cytosol
- Oxidized thioredoxin [cytosol]: symbol C00343_c
- Oxidized thioredoxin [mitochondrion]: symbol C00343_m
- Oxidized thioredoxin [nucleus]: symbol C00343_n
- Oxidized thioredoxin [apicoplast]: symbol C00343_a
- CDP-ethanolamine: symbol C00570_c; in cytosol
- S-Aminomethyldihydrolipoylprotein [cytosol]: symbol C01242_c
- S-Aminomethyldihydrolipoylprotein [mitochondrion]: symbol C01242_m
- 3-Hydroxy-5-oxohexanoyl-CoA: symbol C16273_a; in apicoplast
- L-Leucyl-tRNA [cytosol]: symbol C02047_c
- L-Leucyl-tRNA [mitochondrion]: symbol C02047_m
- L-Leucyl-tRNA [apicoplast]: symbol C02047_a
- UMP [cytosol]: symbol C00105_c
- UMP [mitochondrion]: symbol C00105_m
- UMP [nucleus]: symbol C00105_n
- UMP [golgi]: symbol C00105_g
- UMP [endoplasmic_reticulum]: symbol C00105_er
- UMP [apicoplast]: symbol C00105_a
- 2-Deoxy-D-ribose 1-phosphate: symbol C00672_c; in cytosol
- CDP [cytosol]: symbol C00112_c
- CDP [mitochondrion]: symbol C00112_m
- CDP [nucleus]: symbol C00112_n
- CDP [apicoplast]: symbol C00112_a
- Acetaldehyde: symbol C00084_c; in cytosol
- Phenylacetyl-CoA: symbol C00582_a; in apicoplast
- CDP-diacylglycerol [cytosol]: symbol C00269_c
- CDP-diacylglycerol [mitochondrion]: symbol C00269_m
- CDP-diacylglycerol [apicoplast]: symbol C00269_a
- H+-pumped [cytosol]: symbol U00013_c
- H+-pumped [mitochondrion]: symbol U00013_m
- H+-pumped [apicoplast]: symbol U00013_a
- L-erythro-4-Hydroxyglutamate: symbol C05947_c; in cytosol
- sn-Glycerol 3-phosphate [cytosol]: symbol C00093_c
- sn-Glycerol 3-phosphate [mitochondrion]: symbol C00093_m
- sn-Glycerol 3-phosphate [apicoplast]: symbol C00093_a
- C15814 [cytosol]: symbol C15814_c
- C15814 [mitochondrion]: symbol C15814_m
- C15814 [apicoplast]: symbol C15814_a
- Protein [cytosol_host]: symbol C00017_out; fixed
- Protein [cytosol]: symbol C00017_c
- Protein [mitochondrion]: symbol C00017_m
- Protein [food_vacuole]: symbol C00017_v
- Protein [endoplasmic_reticulum]: symbol C00017_er
- Protein [apicoplast]: symbol C00017_a
- (9Z)-Hexadecenoyl-CoA [cytosol]: symbol U00066_c
- (9Z)-Hexadecenoyl-CoA [endoplasmic_reticulum]: symbol U00066_er
- (9Z)-Hexadecenoyl-CoA [apicoplast]: symbol U00066_a
- 1-Alkyl-2-acylglycerophosphoethanolamine: symbol C04475_c; in cytosol
- Acetyl-CoA [cytosol]: symbol C00024_c
- Acetyl-CoA [mitochondrion]: symbol C00024_m
- Acetyl-CoA [golgi]: symbol C00024_g
- Acetyl-CoA [endoplasmic_reticulum]: symbol C00024_er
- Acetyl-CoA [apicoplast]: symbol C00024_a
- Undecaprenyl-diphospho-N-acetylmuramoyl-(N-acetylglucosamine)-L-alanyl-D-glutaminyl-meso-2,6-diaminopimeloyl-D-alanyl-D-alanine: symbol C05899_c; in cytosol
- 3-Oxododecanoyl-[acp]: symbol C05756_a
- Propanoyl-CoA [cytosol]: symbol C00100_c
- Propanoyl-CoA [apicoplast]: symbol C00100_a
- tRNA(Glu) [cytosol]: symbol C01641_c
- tRNA(Glu) [mitochondrion]: symbol C01641_m
- tRNA(Glu) [nucleus]: symbol C01641_n
- tRNA(Glu) [apicoplast]: symbol C01641_a
- Biomass_c: in cytosol
- Ubiquinone-9: symbol C01967_m; in mitochondrion
- Ferriprotoporphyrin_IX [cytosol]: symbol U00063_c
- Ferriprotoporphyrin_IX [food_vacuole]: symbol U00063_v
- Sphinganine: symbol C00836_c; in cytosol
- Sphingosine: symbol C00319_c; in cytosol
- Citrate: symbol C00158_m; in mitochondrion
- C16619_c: in cytosol
- Ubiquinone [cytosol]: symbol C00399_c
- Ubiquinone [mitochondrion]: symbol C00399_m
- mRNA_m: symbol U00028_m; in mitochondrion
- dGTP [cytosol]: symbol C00286_c
- dGTP [mitochondrion]: symbol C00286_m
- dGTP [nucleus]: symbol C00286_n
- dGTP [apicoplast]: symbol C00286_a
- Maleamate: symbol C01596_c; in cytosol
- L-Methionine [cytosol_host]: symbol C00073_out; fixed
- L-Methionine [cytosol]: symbol C00073_c
- L-Methionine [mitochondrion]: symbol C00073_m
- L-Methionine [food_vacuole]: symbol C00073_v
- L-Methionine [apicoplast]: symbol C00073_a
- Hexadecanoic acid [cytosol_host]: symbol C00249_out; fixed
- Hexadecanoic acid [cytosol]: symbol C00249_c
- Hexadecanoic acid [apicoplast]: symbol C00249_a
- D-Glucose 6-phosphate: symbol C00092_c; in cytosol
- Tetradecanoyl-[acp]: symbol C05761_a
- Riboflavin [cytosol_host]: symbol C00255_out; fixed
- Riboflavin [cytosol]: symbol C00255_c
- Riboflavin [apicoplast]: symbol C00255_a
- 3-Hydroxy-2-methylpropanoate: symbol C01188_c; in cytosol
- alpha-D-Ribose 1-phosphate: symbol C00620_c; in cytosol
- 5-Formyltetrahydrofolate [cytosol]: symbol C03479_c
- 5-Formyltetrahydrofolate [mitochondrion]: symbol C03479_m
- D-Tagatose 1,6-bisphosphate: symbol C03785_c; in cytosol
- Trimethylsulfonium: symbol C01008_c; in cytosol
- trans-4-Hydroxy-L-proline: symbol C01157_c; in cytosol
- active-glutathione-transferase [cytosol]: symbol U00053_c
- active-glutathione-transferase [apicoplast]: symbol U00053_a
- (alpha-D-Mannosyl)4-beta-D-mannosyl-diacetylchitobiosyldiphosphodolichol: symbol C05864_c; in cytosol
- L-Arginine [cytosol_host]: symbol C00062_out; fixed
- L-Arginine [cytosol]: symbol C00062_c
- L-Arginine [mitochondrion]: symbol C00062_m
- L-Arginine [food_vacuole]: symbol C00062_v
- L-Arginine [apicoplast]: symbol C00062_a
- 1-(5'-Phosphoribosyl)-5-amino-4-imidazolecarboxamide: symbol C04677_c; in cytosol
- N,N'-Diacetylchitobiosyldiphosphodolichol: symbol C04537_c; in cytosol
- 6-Phospho-D-gluconate: symbol C00345_c; in cytosol
- Glycylpeptide: symbol C02038_c; in cytosol
- Fe-S-protein [cytosol]: symbol U00070_c
- Fe-S-protein [mitochondrion]: symbol U00070_m
- Fe-S-protein [apicoplast]: symbol U00070_a
- Guanine [cytosol_host]: symbol C00242_out; fixed
- Guanine [cytosol]: symbol C00242_c
- L-Homocysteine [cytosol_host]: symbol C00155_out; fixed
- L-Homocysteine [cytosol]: symbol C00155_c
- (3R)-3-Hydroxytetradecanoyl-[acyl-carrier protein] [cytosol]: symbol C04688_c
- (3R)-3-Hydroxytetradecanoyl-[acyl-carrier protein] [apicoplast]: symbol C04688_a
- 2-Methylpropanoyl-CoA: symbol C00630_m; in mitochondrion
- (R)-3-Hydroxydodecanoyl-[acp] [cytosol]: symbol C05757_c
- (R)-3-Hydroxydodecanoyl-[acp] [apicoplast]: symbol C05757_a
- dAMP [cytosol]: symbol C00360_c
- dAMP [mitochondrion]: symbol C00360_m
- 2-Amino-4-hydroxy-6-(erythro-1,2,3-trihydroxypropyl)dihydropteridinetriphosphate: symbol C04895_c; in cytosol
- Selenomethionine [cytosol]: symbol C05335_c
- Selenomethionine [apicoplast]: symbol C05335_a
- tRNA(Val) [cytosol]: symbol C01653_c
- tRNA(Val) [mitochondrion]: symbol C01653_m
- tRNA(Val) [nucleus]: symbol C01653_n
- tRNA(Val) [apicoplast]: symbol C01653_a
- L-Phenylalanyl-tRNA(Phe) [cytosol]: symbol C03511_c
- L-Phenylalanyl-tRNA(Phe) [mitochondrion]: symbol C03511_m
- L-Phenylalanyl-tRNA(Phe) [apicoplast]: symbol C03511_a
- Ferrocytochrome c: symbol C00126_c; in cytosol
- 4'-Hydroxyacetophenone: symbol C10700_a; in apicoplast
- beta-Alanine: symbol C00099_c; in cytosol
- 3-Oxooctanoyl-CoA: symbol C05267_c; in cytosol
- N-Trimethyl-2-aminoethylphosphonate: symbol C06459_c; in cytosol
- D-Tagatose 6-phosphate: symbol C01097_c; in cytosol
- S-Adenosyl-L-methionine [cytosol]: symbol C00019_c
- S-Adenosyl-L-methionine [mitochondrion]: symbol C00019_m
- S-Adenosyl-L-methionine [nucleus]: symbol C00019_n
- S-Adenosyl-L-methionine [apicoplast]: symbol C00019_a
- C16520_er: in endoplasmic_reticulum
- C16520_a: in apicoplast
- Ethylene oxide: symbol C06548_a; in apicoplast
- Cadaverine: symbol C01672_c; in cytosol
- dCDP [cytosol]: symbol C00705_c
- dCDP [mitochondrion]: symbol C00705_m
- dCDP [apicoplast]: symbol C00705_a
- 10-Formyltetrahydrofolate: symbol C00234_c; in cytosol
- UTP [cytosol]: symbol C00075_c
- UTP [mitochondrion]: symbol C00075_m
- UTP [nucleus]: symbol C00075_n
- UTP [apicoplast]: symbol C00075_a
- Uridine: symbol C00299_c; in cytosol
- [Dihydrolipoyllysine-residue (2-methylpropanoyl)transferase]S-(2-methylbutanoyl)dihydrolipoyllysine: symbol C15979_m
- 5-Phospho-alpha-D-ribose 1-diphosphate [cytosol]: symbol C00119_c
- 5-Phospho-alpha-D-ribose 1-diphosphate [apicoplast]: symbol C00119_a
- tRNA(Ser) [cytosol]: symbol C01650_c
- tRNA(Ser) [mitochondrion]: symbol C01650_m
- tRNA(Ser) [nucleus]: symbol C01650_n
- tRNA(Ser) [apicoplast]: symbol C01650_a
- Arsenate ion: symbol C11215_c; in cytosol
- 2-Acyl-sn-glycerol 3-phosphate: symbol C03974_a; in apicoplast
- L-Galactono-1,4-lactone: symbol C01115_c; in cytosol
- 1-Acylglycerol: symbol C01885_c; in cytosol
- 3-Oxopimeloyl-CoA: symbol C06715_a; in apicoplast
- GDP-L-fucose: symbol C00325_c; in cytosol
- (S)-1-Pyrroline-5-carboxylate: symbol C03912_c; in cytosol
- 4-Nitrophenyl phosphate [cytosol]: symbol C03360_c
- 4-Nitrophenyl phosphate [apicoplast]: symbol C03360_a
- 3-Oxooctanoyl-[acp]: symbol C05750_a
- Maleic acid: symbol C01384_c; in cytosol
- N-Acetyl-D-mannosamine: symbol C00645_c; in cytosol
- P1,P4-Bis(5'-uridyl) tetraphosphate: symbol C06198_c; in cytosol
- Butanoyl-CoA: symbol C00136_c; in cytosol
- Oxygen [cytosol]: symbol C00007_c; fixed
- Oxygen [mitochondrion]: symbol C00007_m; fixed
- Oxygen [endoplasmic_reticulum]: symbol C00007_er; fixed
- Oxygen [food_vacuole]: symbol C00007_v; fixed
- Oxygen [apicoplast]: symbol C00007_a; fixed
- Dodecanoic acid [cytosol]: symbol C02679_c
- Dodecanoic acid [cytosol_host]: symbol C02679_out; fixed
- Dodecanoic acid [apicoplast]: symbol C02679_a
- CoA [cytosol]: symbol C00010_c
- CoA [mitochondrion]: symbol C00010_m
- CoA [endoplasmic_reticulum]: symbol C00010_er
- CoA [apicoplast]: symbol C00010_a

Reactions
1. R03955_m: Xanthurenic acid [mitochondrion] <=> 8-Methoxykynurenate [mitochondrion]
2. R01655_c: 5,10-Methenyltetrahydrofolate [cytosol] + H2O [cytosol] <=> H+ [cytosol] + 10-Formyltetrahydrofolate
3. Q00075_c: L-Galactono-1,4-lactone + 2 Cytochrome c oxidized [cytosol] <=> Ascorbate [cytosol] + 2 Cytochrome c [cytosol]
4. Q00196_c: S-Adenosyl-L-homocysteine [cytosol] + H2O [cytosol] <=> L-Homocysteine [cytosol] + active-SAH-hydrolase + Adenosine [cytosol]
5. Q00131_c: Dolichyl phosphate D-mannose [cytosol] <=> Lipid-linked oligosaccharide + Dolichyl phosphate [cytosol]
6. R04954_a: (R)-3-Hydroxyhexanoyl-[acp] [apicoplast] <=> trans-Hex-2-enoyl-[acp] [apicoplast] + H2O [apicoplast]
7. T243: tRNA(Pro) [nucleus] <=> tRNA(Pro) [cytosol]
8. T56: (R)-Lactate [cytosol_host] + H+ [cytosol_host] <=> H+ [cytosol] + (R)-Lactate [cytosol]
9. T161: Polypeptide [cytosol] + ATP [cytosol] <=> Polypeptide [apicoplast] + Orthophosphate [cytosol] + ADP [cytosol]
10. Q00115_c: D-Ribose 5-phosphate [cytosol] + dATP [cytosol] <=> 5-Phospho-alpha-D-ribose 1-diphosphate [cytosol] + dAMP [cytosol]
11. R02061_c: Isopentenyl diphosphate [cytosol] + trans,trans-Farnesyl diphosphate [cytosol] <=> Geranylgeranyl diphosphate [cytosol] + Pyrophosphate [cytosol]
12. R03650_c: tRNA(Cys) [cytosol] + ATP [cytosol] + L-Cysteine [cytosol] <=> Pyrophosphate [cytosol] + AMP [cytosol] + L-Cysteinyl-tRNA(Cys) [cytosol]